OptFlux repository model AraGEM: Fructose and mannose metabolism
Organism: Arabidopsis thaliana
20 reactions and 54 genes.

1. L-iditol 2-dehydrogenase (sorbitol dehydrogenase), putative, EC 1.1.1.15
   D-Sorbitol + NAD+ <-> D-Fructose + NADH + H+_c  (cytosol)

2. pfkB-type carbohydrate kinase family protein, EC 2.7.1.1, 2.7.1.4
   ATP_c + D-Fructose -> ADP_c + beta-D-Fructose 6-phosphate  (cytosol)
   Genes: AT1G06030 or HXK3 [AT1G47840] or AT1G66430 or HXK2 [AT2G19860] or AT2G31390 or AT3G59480 or AT4G10260 or HXK1 [AT4G29130] or HKL3 [AT4G37840] or AT5G51830

3. phosphomannose isomerase, putative (DIN9), EC 5.3.1.8
   D-Mannose 6-phosphate <-> beta-D-Fructose 6-phosphate  (cytosol)
   Genes: DIN9 [AT1G67070] or MEE31 [AT3G02570]

4. F2KP (FRUCTOSE-2,6-BISPHOSPHATASE), fructose-2,6-bisphosphate 2-phosphatase, EC 2.7.1.105, 3.1.3.46
   ATP_c + beta-D-Fructose 6-phosphate -> ADP_c + beta-D-Fructose 2,6-bisphosphate  (cytosol)
   Genes: F2KP [AT1G07110]

5. F2KP (FRUCTOSE-2,6-BISPHOSPHATASE), fructose-2,6-bisphosphate 2-phosphatase, EC 2.7.1.105, 3.1.3.46
   beta-D-Fructose 2,6-bisphosphate + H2O_c -> beta-D-Fructose 6-phosphate + Orthophosphate_c  (cytosol)
   Genes: F2KP [AT1G07110]

6. GDP-mannose pyrophosphorylase (GMP1), EC 2.7.7.22
   GDP + D-Mannose 1-phosphate <-> Orthophosphate_c + GDP-mannose  (cytosol)
   Genes: CYT1 [AT2G39770] or AT3G55590

7. xyloglucan fucosyltransferase, putative (FUT7), EC 2.4.1.-
   GDP-mannose -> GDP + Mannan  (cytosol)
   Genes: CALS1 [AT1G05570] or AT1G11880 or AT1G14070 or FUT6 [AT1G14080] or EBS3 [AT1G16900] or EBS1 [AT1G71220] or FUT13 [AT1G71990] or AT1G78800 or FUT2 [AT2G03210] or CALS5 [AT2G13680] or FUT10 [AT2G15350] or FUT5 [AT2G15370] or LEW3 [AT2G40190] or AT2G44660 or GAUT9 [AT3G02350] or QUA1 [AT3G25140] or SQD2 [AT5G01220] or ALG10 [AT5G02410] or AT5G14850 or PNT1 [AT5G22130] or AT5G38460

8. GDP-D-mannose-4,6-dehydratase (MUR1), EC 4.2.1.47
   GDP-mannose -> GDP-4-dehydro-6-deoxy-D-mannose + H2O_c  (cytosol)
   Genes: MUR1 [AT3G51160] or GMD1 [AT5G66280]

9. GDP-4-keto-6-deoxy-D-mannose-3,5-epimerase-4-reductase, putative, EC 1.1.1.271
   GDP-4-dehydro-6-deoxy-D-mannose + NADPH + H+_c -> GDP-L-fucose + NADP+  (cytosol)
   Genes: GER2 [AT1G17890] or GER1 [AT1G73250]

10. fructose-1,6-bisphosphatase, putative / D-fructose-1,6-bisphosphate 1-phosphohydrolase, putative / FBPase, putative, EC 3.1.3.11
   beta-D-Fructose 1,6-bisphosphate + H2O_c -> beta-D-Fructose 6-phosphate + Orthophosphate_c  (cytosol)
   Genes: FBP [AT1G43670] or HCEF1 [AT3G54050]

11. xyloglucan fucosyltransferase, putative (FUT7), EC 2.4.1.-
   GDP-mannose + 1,4-beta-D-Mannan -> GDP + 1,4-beta-D-Mannan  (cytosol)
   Genes: CALS1 [AT1G05570] or AT1G11880 or AT1G14070 or FUT6 [AT1G14080] or EBS3 [AT1G16900] or EBS1 [AT1G71220] or FUT13 [AT1G71990] or AT1G78800 or FUT2 [AT2G03210] or CALS5 [AT2G13680] or FUT10 [AT2G15350] or FUT5 [AT2G15370] or LEW3 [AT2G40190] or AT2G44660 or GAUT9 [AT3G02350] or QUA1 [AT3G25140] or SQD2 [AT5G01220] or ALG10 [AT5G02410] or AT5G14850 or PNT1 [AT5G22130] or AT5G38460

12. xylose isomerase family protein, EC 5.3.1.5
   alpha-D-Glucose_c <-> D-Fructose  (cytosol)
   Genes: AT5G57655

13. fructose-bisphosphate aldolase, putative, EC 4.1.2.13
   beta-D-Fructose 1,6-bisphosphate <-> Glycerone phosphate_c + (2R)-2-Hydroxy-3-(phosphonooxy)-propanal_c  (cytosol)
   Genes: PDE345 [AT2G01140] or FBA1 [AT2G21330] or FBA6 [AT2G36460] or FBA8 [AT3G52930] or FBA7 [AT4G26520] or FBA5 [AT4G26530] or FBA2 [AT4G38970] or FBA4 [AT5G03690]

14. triosephosphate isomerase, chloroplast, putative, EC 5.3.1.1
   (2R)-2-Hydroxy-3-(phosphonooxy)-propanal_c <-> Glycerone phosphate_c  (cytosol)
   Genes: TIM [AT2G21170] or TPI [AT3G55440]

15. fructose-bisphosphate aldolase, putative, EC 4.1.2.13
   D-Fructose 1-phosphate <-> Glycerone phosphate_c + D-Glyceraldehyde  (cytosol)
   Genes: PDE345 [AT2G01140] or FBA1 [AT2G21330] or FBA6 [AT2G36460] or FBA8 [AT3G52930] or FBA7 [AT4G26520] or FBA5 [AT4G26530] or FBA2 [AT4G38970] or FBA4 [AT5G03690]

16. fructose-bisphosphate aldolase, putative, EC 4.1.2.13
   beta-D-Fructose 1,6-bisphosphate <-> Glycerone phosphate_p + (2R)-2-Hydroxy-3-(phosphonooxy)-propanal_p  (plastid)
   Genes: PDE345 [AT2G01140] or FBA1 [AT2G21330] or FBA6 [AT2G36460] or FBA8 [AT3G52930] or FBA7 [AT4G26520] or FBA5 [AT4G26530] or FBA2 [AT4G38970] or FBA4 [AT5G03690]

17. triosephosphate isomerase, chloroplast, putative, EC 5.3.1.1
   (2R)-2-Hydroxy-3-(phosphonooxy)-propanal_p <-> Glycerone phosphate_p  (plastid)
   Genes: TIM [AT2G21170] or TPI [AT3G55440]

18. hexokinase, putative, EC 2.7.1.7
   ATP_c + D-Mannose -> ADP_c + D-Mannose 6-phosphate  (cytosol)

19. eukaryotic phosphomannomutase family protein, EC 5.4.2.8
   D-Mannose 6-phosphate <-> D-Mannose 1-phosphate  (cytosol)
   Genes: PMM [AT2G45790]

20. fructose-1,6-bisphosphatase, putative / D-fructose-1,6-bisphosphate 1-phosphohydrolase, putative / FBPase, putative, EC 3.1.3.11
   beta-D-Fructose 1,6-bisphosphate + H2O_p -> beta-D-Fructose 6-phosphate + Orthophosphate_p  (plastid)
   Genes: FBP [AT1G43670] or HCEF1 [AT3G54050]